ModelSEED model template for Gram-negative bacteria, version 7. Each reaction is followed by the functional roles that bring it into a model.

NAD + CoA + 3-Oxo-2-methylpropanoate <=> NADH + CO2 + Propionyl-CoA (rxn00671; conditional)
  requires: Methylmalonate-semialdehyde dehydrogenase [inositol] (EC 1.2.1.27) OR Methylmalonate-semialdehyde dehydrogenase (EC 1.2.1.27)
FADH2 + Methacrylyl-CoA => FAD + H+ + Isobutyryl-CoA (rxn01924; conditional)
  requires: Branched-chain acyl-CoA dehydrogenase (EC 1.3.99.12) OR Probable acyl-CoA dehydrogenase (EC 1.3.99.3)
ALCTT <=> 2-Oxo-3-hydroxyisovalerate (rxn02187; conditional)
  requires: Ketol-acid reductoisomerase (EC 1.1.1.86)
FADH2 + Tiglyl-CoA => FAD + H+ + 2-Methylbutyryl-CoA (rxn02270; conditional)
  requires: Branched-chain acyl-CoA dehydrogenase (EC 1.3.99.12) OR Probable acyl-CoA dehydrogenase (EC 1.3.99.3)
2-Oxoglutarate + 4-Hydroxy-L-glutamate <=> L-Glutamate + 4-Hydroxy-2-oxoglutarate (rxn02339; conditional)
  requires: 4-hydroxyglutamate transaminase (EC 2.6.1.23)
CoA + Pyruvate + Oxidizedferredoxin => CO2 + Acetyl-CoA + H+ + Reducedferredoxin (rxn05938; conditional)
Homocysteine + S-Methyl-L-methionine <=> 2 L-Methionine + H+ (rxn08703; conditional)
  requires: Homocysteine S-methyltransferase (EC 2.1.1.10)
H2O [cytosol] + ATP [cytosol] + L-Methionine [extracellular] => ADP [cytosol] + Phosphate [cytosol] + L-Methionine [cytosol] + H+ [cytosol] (rxn05219; conditional)
  requires: Methionine ABC transporter substrate-binding protein AND Methionine ABC transporter permease protein AND RTX toxin transporter, ATP-binding protein AND Methionine ABC transporter ATP-binding protein
Acetyl-CoA + Spermidine => CoA + H+ + N1-Acetylspermidine (rxn09264; conditional)
  requires: Spermidine N1-acetyltransferase (EC 2.3.1.57)
Acetyl-CoA + Spermidine => CoA + H+ + N8-Acetylspermidine (rxn09265; conditional)
  requires: Spermidine N1-acetyltransferase (EC 2.3.1.57)
L-Serine + Homocysteine <=> H2O + Cystathionine (rxn00953; conditional)
  requires: Cystathionine beta-synthase (EC 4.2.1.22)
O2 + L-Phenylalanine + Tetrahydrobiopterin => L-Tyrosine + 4a-Hydroxytetrahydrobiopterin (rxn04989; conditional)
  requires: Phenylalanine-4-hydroxylase (EC 1.14.16.1)
H+ [extracellular] + L-Tyrosine [extracellular] <=> H+ [cytosol] + L-Tyrosine [cytosol] (rxn05301; conditional)
  requires: Aromatic amino acid transport protein aroP OR Tyrosine-specific transport protein
H2O [cytosol] + ATP [cytosol] + L-Lysine [extracellular] => ADP [cytosol] + Phosphate [cytosol] + L-Lysine [cytosol] + H+ [cytosol] (rxn05151; conditional)
  requires: (Lysine-arginine-ornithine-binding periplasmic protein precursor (TC 3.A.1.3.1) AND Lysine-arginine-ornithine-binding ABC transporter, substrate-binding protein ArgT (TC 3.A.1.3.1)) OR (Histidine ABC transporter, permease protein HisQ (TC 3.A.1.3.1) AND Histidine ABC transporter, permease protein HisM (TC 3.A.1.3.1) AND Histidine ABC transporter, ATP-binding protein HisP (TC 3.A.1.3.1) AND Histidine ABC transporter, substrate-binding protein HisJ (TC 3.A.1.3.1) AND Histidine ABC transporter, histidine-binding periplasmic protein precursor HisJ (TC 3.A.1.3.1))
H2O [cytosol] + ATP [cytosol] + Sulfate [extracellular] => ADP [cytosol] + Phosphate [cytosol] + Sulfate [cytosol] + H+ [cytosol] (rxn05153; conditional)
  requires: Sulfate transporter, CysZ-type OR (Sulfate transport system permease protein CysT AND Sulfate transport system permease protein CysW AND Sulfate and thiosulfate import ATP-binding protein CysA (EC 3.6.3.25) AND Sulfate and thiosulfate binding protein CysP)
Sulfate [extracellular] + H+ [extracellular] <=> Sulfate [cytosol] + H+ [cytosol] (rxn05651; conditional)
  requires: Sulfate permease, Pit-type OR Sulfate permease
H2O + ATP + GTP + Sulfate => Phosphate + PPi + GDP + H+ + APS (rxn09240; conditional)
  requires: Sulfate adenylyltransferase subunit 1 (EC 2.7.7.4) AND Sulfate adenylyltransferase subunit 2 (EC 2.7.7.4)
APS + trdrd => AMP + H+ + Sulfite + trdox (rxn05256; conditional)
  requires: Adenylyl-sulfate reductase [thioredoxin] (EC 1.8.4.10) AND Phosphoadenylyl-sulfate reductase [thioredoxin] (EC 1.8.4.8)
H2O [cytosol] + ATP [cytosol] + L-Arginine [extracellular] => ADP [cytosol] + Phosphate [cytosol] + L-Arginine [cytosol] + H+ [cytosol] (rxn05154; conditional)
  requires: Arginine ABC transporter, ATP-binding protein ArtP AND Arginine ABC transporter, periplasmic arginine-binding protein ArtI AND Arginine ABC transporter, substrate-binding protein ArtJ AND Arginine ABC transporter, substrate-binding protein ArtI AND Arginine ABC transporter, permease protein ArtQ AND Arginine/ornithine ABC transporter, permease protein AotM AND Arginine ABC transporter, permease protein ArtM AND Arginine/ornithine ABC transporter, permease protein AotQ AND Arginine/ornithine ABC transporter, substrate-binding protein AotJ AND Arginine ABC transporter, periplasmic arginine-binding protein ArtJ AND Arginine/ornithine ABC transporter, ATP-binding protein AotP AND Arginine/ornithine ABC transporter, periplasmic arginine/ornithine binding protein
L-Arginine [extracellular] + H+ [extracellular] <=> L-Arginine [cytosol] + H+ [cytosol] (rxn05303; conditional)
  requires: Arginine permease RocE
H2O [cytosol] + ATP [cytosol] + Ornithine [extracellular] => ADP [cytosol] + Phosphate [cytosol] + Ornithine [cytosol] + H+ [cytosol] (rxn05156; conditional)
  requires: Arginine/ornithine ABC transporter, periplasmic arginine/ornithine binding protein AND Histidine ABC transporter, permease protein HisQ (TC 3.A.1.3.1) AND Histidine ABC transporter, permease protein HisM (TC 3.A.1.3.1) AND Histidine ABC transporter, ATP-binding protein HisP (TC 3.A.1.3.1) AND Histidine ABC transporter, substrate-binding protein HisJ (TC 3.A.1.3.1) AND Arginine/ornithine ABC transporter, permease protein AotM AND Arginine/ornithine ABC transporter, permease protein AotQ AND Arginine/ornithine ABC transporter, substrate-binding protein AotJ AND Histidine ABC transporter, histidine-binding periplasmic protein precursor HisJ (TC 3.A.1.3.1) AND Arginine/ornithine ABC transporter, ATP-binding protein AotP AND Lysine-arginine-ornithine-binding periplasmic protein precursor (TC 3.A.1.3.1) AND Lysine-arginine-ornithine-binding ABC transporter, substrate-binding protein ArgT (TC 3.A.1.3.1)
H2O [cytosol] + ATP [cytosol] + L-Histidine [extracellular] => ADP [cytosol] + Phosphate [cytosol] + H+ [cytosol] + L-Histidine [cytosol] (rxn05164; conditional)
  requires: Histidine ABC transporter, permease protein HisQ (TC 3.A.1.3.1) AND Histidine ABC transporter, permease protein AND Histidine ABC transporter, substrate-binding protein AND Histidine ABC transporter, histidine-binding protein (TC 3.A.1) AND Histidine ABC transporter, permease protein HisM (TC 3.A.1.3.1) AND Histidine ABC transporter, ATP-binding protein HisP (TC 3.A.1.3.1) AND Histidine, proline, and proline betaine ABC transporter, substrate-binding protein HutV AND Histidine ABC transporter, ATP-binding protein AND Histidine, proline, and proline betaine ABC transporter, permease protein HutW AND Histidine ABC transporter, substrate-binding protein HisJ (TC 3.A.1.3.1) AND Histidine, proline, and proline betaine ABC transporter, substrate-binding protein HutX AND Histidine ABC transporter, permease protein (TC 3.A.1) AND Histidine ABC transporter, histidine-binding periplasmic protein precursor HisJ (TC 3.A.1.3.1) AND Histidine transport ATP-binding protein HisP (TC 3.A.1.3.1) AND Lysine-arginine-ornithine-binding ABC transporter, substrate-binding protein ArgT (TC 3.A.1.3.1)
H2O [cytosol] + ATP [cytosol] + H2S2O3 [extracellular] => ADP [cytosol] + Phosphate [cytosol] + H+ [cytosol] + H2S2O3 [cytosol] (rxn05176; conditional)
  requires: Sulfate and thiosulfate import ATP-binding protein CysA (EC 3.6.3.25) AND Sulfate and thiosulfate binding protein CysP
H2S2O3 + O-Acetyl-L-serine + trdrd => Acetate + H+ + Sulfite + L-Cysteine + trdox (rxn05733; conditional)
  requires: Cysteine synthase (EC 2.5.1.47)
H2O [cytosol] + ATP [cytosol] + D-Methionine [extracellular] => ADP [cytosol] + Phosphate [cytosol] + H+ [cytosol] + D-Methionine [cytosol] (rxn05183; conditional)
  requires: RTX toxin transporter, ATP-binding protein AND Methionine ABC transporter permease protein AND Methionine ABC transporter substrate-binding protein
L-Proline [extracellular] + Na+ [extracellular] <=> L-Proline [cytosol] + Na+ [cytosol] (rxn05221; conditional)
  requires: Sodium/proline symporter OR Proline/sodium symporter PutP (TC 2.A.21.2.1)
H+ [extracellular] + L-Proline [extracellular] <=> H+ [cytosol] + L-Proline [cytosol] (rxn05638; conditional)
H+ [extracellular] + L-Threonine [extracellular] <=> H+ [cytosol] + L-Threonine [cytosol] (rxn05300; conditional)
  requires: L-threonine transporter, anaerobically inducible
L-Phenylalanine [extracellular] + H+ [extracellular] <=> L-Phenylalanine [cytosol] + H+ [cytosol] (rxn05306; conditional)
  requires: (Aromatic amino acid transport protein aroP AND Phenylalanine-specific permease) OR Aromatic amino acid transport protein aroP
L-Serine [extracellular] + H+ [extracellular] <=> L-Serine [cytosol] + H+ [cytosol] (rxn05307; conditional)
  requires: D-serine/D-alanine/glycine transporter OR Serine transporter
H+ [extracellular] + D-Alanine [extracellular] <=> H+ [cytosol] + D-Alanine [cytosol] (rxn05494; conditional)
  requires: Sodium:alanine symporter family protein OR (D-alanine glycine permease DagA AND D-serine/D-alanine/glycine transporter)
H2O [cytosol] + ATP [cytosol] + L-Methionine S-oxide [extracellular] => ADP [cytosol] + Phosphate [cytosol] + H+ [cytosol] + L-Methionine S-oxide [cytosol] (rxn05613; conditional)
  requires: RTX toxin transporter, ATP-binding protein AND Methionine ABC transporter permease protein AND Methionine ABC transporter substrate-binding protein
H2O [cytosol] + ATP [cytosol] + L-methionine R-oxide [extracellular] => ADP [cytosol] + Phosphate [cytosol] + H+ [cytosol] + L-methionine R-oxide [cytosol] (rxn05614; conditional)
  requires: RTX toxin transporter, ATP-binding protein AND Methionine ABC transporter permease protein AND Methionine ABC transporter substrate-binding protein
H+ [extracellular] + D-Serine [extracellular] <=> H+ [cytosol] + D-Serine [cytosol] (rxn05649; conditional)
  requires: D-serine/D-alanine/glycine transporter
L-Tryptophan [extracellular] + H+ [extracellular] <=> L-Tryptophan [cytosol] + H+ [cytosol] (rxn05663; conditional)
  requires: Tryptophan-specific transport protein OR Substrate-specific component TrpP of tryptophan ECF transporter OR Aromatic amino acid transport protein aroP OR Low affinity tryptophan permease
H+ [extracellular] + Putrescine [extracellular] => H+ [cytosol] + Putrescine [cytosol] (rxn05687; conditional)
  requires: Putrescine/proton symporter, putrescine/ornithine antiporter PotE OR Low-affinity putrescine importer PlaP OR Putrescine importer

These steps belong to the pathway Amino Acids and Derivatives.